iML1515: Unassigned
Organism: Escherichia coli str. K-12 substr. MG1655
26 reactions and 36 genes.

reaction | equation | compartment | EC | gene rule | PMID
HCO3 equilibration reaction | CO2 + H2O <-> H+ + Bicarbonate | cytosol | 4.2.1.1 | can or cynT | -
Uricase | 2 H2O + O2 + Urate -> Allantoin + CO2 + Hydrogen peroxide | cytosol | 1.7.3.3 | - | -
Cyanide sulfurtransferase | Hydrogen cyanide + Thiosulfate -> H+ + Sulfite + Thiocyanate | cytosol | 2.8.1.1 | glpE or ygaP or sseA | -
Superoxide dismutase | 2 H+ + 2 Superoxide anion -> Hydrogen peroxide + O2 | cytosol | 1.15.1.1 | sodA or sodB | -
Catalase | 2 Hydrogen peroxide -> 2 H2O + O2 | cytosol | 1.11.1.21, 1.11.1.6 | katE or katG | -
Superoxide dismutase | 2 H+ + 2 Superoxide anion -> Hydrogen peroxide + O2 | periplasm | 1.15.1.1 | sodC | -
Phosphonate hydrogenase (periplasm) | H2O + Phosphonate -> Hydrogen + Phosphate | periplasm | - | phoA | -
Choline dehydrogenase | Choline + NAD+ -> Betaine aldehyde + H+ + NADH | cytosol | 1.1.1.1 | betA | -
Betaine-aldehyde dehydrogenase | Betaine aldehyde + H2O + NAD+ -> Glycine betaine + 2 H+ + NADH | cytosol | 1.2.1.8 | betB | -
Betaine-aldehyde dehydrogenase | Betaine aldehyde + H2O + NADP+ -> Glycine betaine + 2 H+ + NADPH | cytosol | 1.2.1.8 | betB | -
Glutaredoxin reductase | Glutaredoxin (oxidized) + 2 Reduced glutathione -> Glutaredoxin (reduced) + Oxidized glutathione | cytosol | 1.8.4.2 | grxB or grxC or grxD or grxA | -
Trans-aconitate methyltransferase | Trans-Aconitate + S-Adenosyl-L-methionine -> E-3-carboxy-2-pentenedioate 6-methyl ester + S-Adenosyl-L-homocysteine | cytosol | 2.1.1.144 | tam | -
Selenophosphate synthase | ATP + H2O + Selenide -> AMP + Phosphate + Selenophosphate | cytosol | 2.7.9.3 | selD | -
Apolipoprotein N-acyltransferase (phosphatidylethanolamine, periplasm) | Applipoprotein + Phosphatidylethanolamine (dihexadecanoyl, n-C16:0) -> 2-Acyl-sn-glycero-3-phosphoethanolamine (n-C16:0) + Lipoprotein | periplasm | - | lpp and lnt | -
Apolipoprotein N-acyltransferase (phosphatidylglycerol, periplasm) | Applipoprotein + Phosphatidylglycerol (dihexadecanoyl, n-C16:0) -> 2-Acyl-sn-glycero-3-phosphoglycerol (n-C16:0) + Lipoprotein | periplasm | - | lpp and lnt | -
Hydrogen peroxide reductase (thioredoxin) | Hydrogen peroxide + Reduced thioredoxin -> 2 H2O + Oxidized thioredoxin | cytosol | 1.11.1.15, 1.11.1.16 | (trxA and bcp) or btuE or (trxC and bcp) | -
DsbC:glutathione thiotransferase | Protein disulfide isomerase II (oxidized) + 2 Reduced glutathione -> Protein disulfide isomerase II (reduced) + Oxidized glutathione | periplasm | - | dsbC | -
DsbG:glutathione thiotransferase | Periplasmic disulfide isomerase/thiol-disulphide oxidase (oxidized) + 2 Reduced glutathione -> Periplasmic disulfide isomerase/thiol-disulphide oxidase (reduced) + Oxidized glutathione | periplasm | - | dsbG | -
Aconitate isomerase (spontaneous) | Trans-Aconitate <-> Cis-Aconitate | cytosol | 5.3.3.7 | none (spontaneous) | -
DsbA protein reoxidation reaction (aerobic) | Periplasmic protein disulfide isomerase I (reduced) [periplasm] + Ubiquinone-8 [cytosol] -> Periplasmic protein disulfide isomerase I (oxidized) [periplasm] + Ubiquinol-8 [cytosol] | several | - | dsbB and dsbA | -
DsbA protein reoxidation reaction (anaerobic) | Periplasmic protein disulfide isomerase I (reduced) [periplasm] + Menaquinone 8 [cytosol] -> Periplasmic protein disulfide isomerase I (oxidized) [periplasm] + Menaquinol 8 [cytosol] | several | - | dsbB and dsbA | -
DsbD reductase | Fused thiol:disulfide interchange protein (oxidized) + Reduced thioredoxin -> Fused thiol:disulfide interchange protein (reduced) + Oxidized thioredoxin | cytosol | - | (trxC and dsbD) or (trxA and dsbD) | -
NADH peroxidase | Hydrogen peroxide + H+ + NADH -> 2 H2O + NAD+ | cytosol | 1.11.1.1 | ahpF and ahpC | -
Flavodoxin reductase (NADPH) | 2 Flavodoxin semi oxidized + NADPH -> 2 Flavodoxin reduced + H+ + NADP+ | cytosol | - | (fpr and fldB) or (fpr and fldA) | -
Tellurite methyltransferase | S-Adenosyl-L-methionine + Tellurite -> S-Adenosyl-L-homocysteine + Methanetelluronate | cytosol | - | tehB | -
Glutathione peridoxase | 2 Reduced glutathione + Hydrogen peroxide -> Oxidized glutathione + 2 H2O | cytosol | 1.11.1.9 | btuE | -

Genes: can, cynT, betB, glpE, ygaP, sseA, sodA, sodB, katE, katG, sodC, phoA, betA, grxB, grxC, grxD, grxA, tam, selD, lpp, lnt, trxA, bcp, btuE, trxC, dsbC, dsbG, dsbB, dsbA, dsbD, ahpF, ahpC, fpr, fldB, fldA, tehB